The Channel-forming Colicin V (Colicin V) Family (TC 1.C.31)

Transporter Classification Database family. Class 1: Channels/Pores; subclass 1.C: Pore-Forming Toxins (Proteins and Peptides). Superfamily: V Bacterial Bacteriocin (BB) Superfamily.

Colicin (Microcin) V is unrelated to other channel-forming colicins (e.g., the Colicin family; TC #1.C.1). The protein is much smaller (103 amino acyl residues) than the other colicins, and it therefore does not form the complex structure characteristic of the homologous members of the colicin family. Colicin V is, however, a pore-forming bacteriocin which exerts its action by inserting into the cytoplasmic membranes of target bacteria and dissipating the membrane potential while facilitating leakage of small molecules from the cytoplasm. In these functional respects (but not structural respects) it therefore resembles channel-forming bacteriocins that are included in the channel-forming amphipathic peptide (CAP) functional superfamily which includes defensins and bacteriocins (e.g., TC families 1.C.16-1.C.30). Colicin V is demonstrably homologous to other proteins such as Microcin L (AAP08989; 105 aas) and the McmA protein (CAD56188; 92 aas), both of E. coli. Colicin V has been shown to depend on the inner membrane SdaC protein (2.A.42.2.1) for its bacteriocidal activity (Gérard et al., 2005). SdaC presumably serves as an inner membrane receptor for Colicin V.

The generalized transport reaction catalyzed by Colicin V is:

Ions and small molecules (in) ions and small molecules (out)